A KEGG ortholog group

Diseases:
  Basel-Vanagaite-Smirin-Yosef syndrome (H02483)

Functional classification:
  KEGG Orthology (KO) > Brite Hierarchies > Protein families: genetic information processing > Transcription machinery
  Transcription machinery > Eukaryotic type > RNA polymerase II system > Mediator complex > Other mediators

This ortholog is mediator of RNA polymerase II transcription subunit 25.
KEGG ortholog K15168
Symbol: MED25

Genes in model organisms:
  Homo sapiens (human): MED25
  Mus musculus (house mouse): Med25
  Drosophila melanogaster (fruit fly): MED25
  Arabidopsis thaliana (thale cress): PFT1
  Rattus norvegicus (rat): Med25
  Danio rerio (zebrafish): med25
  Oryza sativa japonica (Japanese rice): 4346673

References:
  Yang F et al. The activator-recruited cofactor/Mediator coactivator subunit ARC92 is a functionally important target of the VP16 transcriptional activator. Proc Natl Acad Sci U S A 101:2339-44 (2004) doi:10.1073/pnas.0308676100
  Lee HK et al. MED25 is distinct from TRAP220/MED1 in cooperating with CBP for retinoid receptor activation. EMBO J 26:3545-57 (2007) doi:10.1038/sj.emboj.7601797
